Urea cycle pathway
A Young Man with Late-onset Ornithine Transcarbamylase Deficiency Successfully Treated with Prompt and Intensive Blood Purification Therapy for Severe Hyperammonemic Encephalopathy. Naoki Toba, et al. Intern Med. 2025 Dec 1;64(23). PMC12740417, F4

Urea cycle pathway. The urea cycle is the pathway of converting NH3 to urea. OTC is a urea cycle enzyme that synthesizes citrulline from carbamoyl phosphate and ornithine in mitochondria
